# LY96
Organism: Homo sapiens
Protein name: Lymphocyte antigen 96

Receptors in cell-cell communication lists:
1. TLR4 (Toll-like receptor 4): listed by CellCall (via LIANA)